A KEGG ortholog group

Functional classification:
KEGG Orthology (KO) > Not Included in Pathway or Brite > Unclassified: metabolism > Glycan metabolism

Name of this ortholog: resuscitation-promoting factor RpfA
KEGG ortholog K21687
Symbol: rpfA

Genes in model organisms:
Mycobacterium tuberculosis H37Rv: rpfA

Cross-references:
CAZy: GH23

References:
Mukamolova GV et al. A family of autocrine growth factors in Mycobacterium tuberculosis. Mol Microbiol 46:623-35 (2002) doi:10.1046/j.1365-2958.2002.03184.x
